Pathway figure: Regulation of neuronal function by protein trafficking: a role for the endosomal pathway
Paper: Regulation of neuronal function by protein trafficking: a role for the endosomal pathway. Kathleen M Buckley, et al. J Physiol. 2000 May 15;525(Pt 1):11-19. PMC2269916, F2
Candidate Homo sapiens genes, from OCR of the figure and alias matching: RAB5A, TFAP2A, EEA1

Caption: A, clathrin-mediated endocytosis (CME) of plasma membrane proteins such as the transferrin receptor (TfR) occurs at a rapid rate (≈10 % min−1) due to interactions between specific sequence motifs in the cytoplasmic domains of the internalized proteins and clathrin adaptor proteins such as AP-2. Following internalization into clathrin-coated vesicles, the TfR is delivered to the early endosome, located at the periphery of the cell and characterized by the presence of rab5a and EEA1. The TfR leaves the early endosome with a short half-time, and accumulates in the endosomal recycling compartment (ERC), located in the pericentriolar region of the cell, due to the longer time for exit from this compartment. Proteins destined for degradation in lysosomes are sorted away from recycling proteins in the early endosome. B, suggested models for regulation of neurotransmitter receptors by endocytosis. Plasma membrane receptors exist in two states, free receptor and immobilized receptor concentrated at synaptic sites. The relative proportions of free and immobilized receptor may vary for different receptor types. The amount of free receptor in the plasma membrane is regulated by the rate of delivery from the biosynthetic pathway, and the rate of recycling through the endosomal pathway. Downregulation of free receptor can be achieved by stimuli that lead to enhanced endocytosis (CME). Different stimuli may cause distinct modifications that determine whether the receptor can be rapidly recycled to the cell surface through the ERC (green diamond) or is destined to be degraded in the lysosome (red diamond). An acute increase in synaptic receptor may be achieved in the absence of new protein synthesis by varying combinations of lateral recruitment of free receptor to the synaptic pool and an increase in the level of free receptors by changes in kend or kexo.
